Pathway: malonyl-CoA biosynthesis
Organism: Clostridium tetani (strain Massachusetts / E88)

Class: Lipid metabolism

Sub-pathway: malonyl-CoA from acetyl-CoA
Step 1 of 1: Acetyl-coenzyme A carboxylase carboxyl transferase subunits beta/alpha, gene accD (CTC_00135), UniProt Q899N5, EC 2.1.3.15
  N(6)-carboxybiotinyl-L-lysyl-[protein] + acetyl-CoA = N(6)-biotinyl-L-lysyl-[protein] + malonyl-CoA [RHEA:54728]
  Cofactors: Zn(2+)
  Location: Cytoplasm
  Function: Component of the acetyl coenzyme A carboxylase (ACC) complex. Biotin carboxylase (BC) catalyzes the carboxylation of biotin on its carrier protein (BCCP) and then the CO(2) group is transferred by the transcarboxylase to acetyl-CoA to form malonyl-CoA (By similarity).
